phosphoglucomutase (Phosphoglucomutase-1, PGM1, UniProt P36871)

Organism: Homo sapiens
EC: 5.4.2.2

Reactions catalysed
Glucose 6-phosphate => α-D-Glucose 1-phosphate
Glucose 6-phosphate <=> α-D-glucose-1-phosphate
β-D-Glucose 6-phosphate <=> 
Glucose 6-phosphate => α-D-glucose-1-phosphate
β-D-Glucose 6-phosphate => Glucose 1-phosphate

Function
This enzyme participates in both the breakdown and synthesis of glucose.